Reaction catalysed:
- uridine(2791) in 21S rRNA + S-adenosyl-L-methionine = 2'-O-methyluridine(2791) in 21S rRNA + S-adenosyl-L-homocysteine + H(+)
Rhea reactions: uridine(2791) in 21S rRNA + S-adenosyl-L-methionine = 2'-O-methyluridine(2791) in 21S rRNA + S-adenosyl-L-homocysteine + H(+) (RHEA:42728)

Swiss-Prot proteins (1 in 1 organisms):
- Saccharomyces cerevisiae (strain ATCC 204508 / S288c) (Baker's yeast): MRM2 (P53123)

This is EC 2.1.1.168, 21S rRNA (uridine(2791)-2'-O)-methyltransferase.
Other names: mitochondrial rRNA MTase 2
Class: Transferases (EC 2.-.-.-) > Transferring one-carbon groups (EC 2.1.-.-) > Methyltransferases (EC 2.1.1.-)
Comments:
- The enzyme catalyzes the methylation of uridine(2791) of mitochondrial 21S rRNA.
